Ortholog: fumonisin B1 esterase
KEGG ortholog K21018
Symbol: fumD
EC: 3.1.1.87

## Functional classification
  KEGG Orthology (KO) > Not Included in Pathway or Brite > Unclassified: metabolism > Enzymes with EC numbers
  Enzymes > 3. Hydrolases > 3.1  Acting on ester bonds > 3.1.1  Carboxylic-ester hydrolases > 3.1.1.87  fumonisin B1 esterase

## Cross-references
  COG: COG2272

## References
  Heinl S et al. Degradation of fumonisin B1 by the consecutive action of two bacterial enzymes. J Biotechnol 145:120-9 (2010) PMID:19922747
